MNXR104048: RN0020

Reaction: Benzo[a]pyrene-2,3-oxide + NADP(+) + H2O = H(+) + benzo[a]pyrene + O2 + NADPH
Mass and charge balanced.
Compounds:
- Benzo[a]pyrene-2,3-oxide (MNXM162933; biggM:CN0012), C20H12O, charge 0, SMILES C1=CC2=C(C=C1)C1=C3C(=C2)C=CC2=C3C(=CC3OC23)C=C1
- NADP(+) (MNXM5; chebi:58349), C21H25N7O17P3, charge -3, SMILES NC(=O)C1=CC=C[N+]([C@@H]2O[C@H](COP(=O)([O-])OP(=O)([O-])OC[C@H]3O[C@@H](N4C=NC5=C4N=CN=C5N)[C@H](OP(=O)([O-])[O-])[C@@H]3O)[C@@H](O)[C@H]2O)=C1
- H2O (WATER; mnx:WATER), H2O, charge 0, SMILES [H]O[H]
- H(+) (MNXM1; mnx:PROTON), H, charge 1, SMILES [H+]
- benzo[a]pyrene (MNXM3216; chebi:29865), C20H12, charge 0, SMILES C1=CC2=CC3=C4C(=C2C=C1)C=CC1=C4C(=CC=C1)C=C3
- O2 (MNXM735438; chebi:15379), O2, charge 0, SMILES O=O
- NADPH (MNXM738702; chebi:57783), C21H26N7O17P3, charge -4, SMILES NC(=O)C1=CN([C@@H]2O[C@H](COP(=O)([O-])OP(=O)([O-])OC[C@H]3O[C@@H](N4C=NC5=C4N=CN=C5N)[C@H](OP(=O)([O-])[O-])[C@@H]3O)[C@@H](O)[C@H]2O)C=CC1

The same reaction in each source database:
- BiGG RN0020C (RN0020): H2O H2O + Nicotinamide adenine dinucleotide phosphate + Benzo[a]pyrene-2,3-oxide = H+ + Nicotinamide adenine dinucleotide phosphate - reduced + O2 O2 + Benzpyrene
- BiGG RN0020R (RN0020): H2O H2O + Nicotinamide adenine dinucleotide phosphate + Benzo[a]pyrene-2,3-oxide = H+ + Nicotinamide adenine dinucleotide phosphate - reduced + O2 O2 + Benzpyrene
- VMH RN0020C: O2 + h + Nicotinamide adenine dinucleotide phosphate - reduced + Benzpyrene => Water + Nicotinamide adenine dinucleotide phosphate + Benzo[A]Pyrene-2,3-Oxide
- VMH RN0020R: O2 + h + Nicotinamide adenine dinucleotide phosphate - reduced + Benzpyrene => Water + Nicotinamide adenine dinucleotide phosphate + Benzo[A]Pyrene-2,3-Oxide
